MNXR161069: Phospholipid: diacylglycerol acyltransferase (22:6(4Z,7Z,10Z,13Z,16Z,19Z)/20:5(5Z,8Z,11Z,14Z,17Z)/22:6(4Z,7Z,10Z,13Z,16Z,19Z))

Reaction: 1,2-Diacyl-sn-glycerol(22:6(4Z,7Z,10Z,13Z,16Z,19Z)/20:5(5Z,8Z,11Z,14Z,17Z)) + Phosphatidylcholine(16:0/22:6(4Z,7Z,10Z,13Z,16Z,19Z)) = 1-16:0-2-lysophosphatidylcholine + Triacylglycerol (22:6(4Z,7Z,10Z,13Z,16Z,19Z)/20:5(5Z,8Z,11Z,14Z,17Z)/22:6(4Z,7Z,10Z,13Z,16Z,19Z))
Not balanced or not checked.
Compounds:
- 1,2-Diacyl-sn-glycerol(22:6(4Z,7Z,10Z,13Z,16Z,19Z)/20:5(5Z,8Z,11Z,14Z,17Z)) (MNXM1091585; biggM:12dgr226n3205n3)
- Phosphatidylcholine(16:0/22:6(4Z,7Z,10Z,13Z,16Z,19Z)) (MNXM1093731; biggM:pc160226n3)
- 1-16:0-2-lysophosphatidylcholine (MNXM1091649; biggM:1agpc160)
- Triacylglycerol (22:6(4Z,7Z,10Z,13Z,16Z,19Z)/20:5(5Z,8Z,11Z,14Z,17Z)/22:6(4Z,7Z,10Z,13Z,16Z,19Z)) (MNXM1094236; biggM:tag226n3205n3226n3)

The same reaction in each source database:
- BiGG PLDAGAT_DHA_EPA_DHA_PC_2_c (Phospholipid: diacylglycerol acyltransferase (22:6(4Z,7Z,10Z,13Z,16Z,19Z)/20:5(5Z,8Z,11Z,14Z,17Z)/22:6(4Z,7Z,10Z,13Z,16Z,19Z))): 1-16:0-2-lysophosphatidylcholine + Triacylglycerol (22:6(4Z,7Z,10Z,13Z,16Z,19Z)/20:5(5Z,8Z,11Z,14Z,17Z)/22:6(4Z,7Z,10Z,13Z,16Z,19Z)) = 1,2-Diacyl-sn-glycerol(22:6(4Z,7Z,10Z,13Z,16Z,19Z)/20:5(5Z,8Z,11Z,14Z,17Z)) + Phosphatidylcholine(16:0/22:6(4Z,7Z,10Z,13Z,16Z,19Z))
